KRT85 (keratin 85)
Signalling relations curated in SPIKE. Organism: Homo sapiens.

- Interacts with: LYAR (IP) [PMID 17353931]; DLG3 (Y2H) [PMID 17145710, 17353931]; CDC20 (Y2H) [PMID 17145710, 17353931]; CDK12 (Y2H) [PMID 17145710, 17353931]; TWF2 (Y2H) [PMID 17145710, 17353931]; CDC25B (Y2H) [PMID 17145710, 17353931]; YWHAG (Y2H) [PMID 17145710, 17353931]; PLEKHB2 (Y2H) [PMID 17145710, 17353931]